SynGO synapse annotation of Mpdz
Organism: Rattus norvegicus
Type: Gene Ontology causal activity model
Rationale: Figure 1 Legend: Literal: "Figure 1. (A) MUPP1 is enriched in postsynaptic densities (PSDs). Protein (10 g) from rat brain P2 membrane, purified synaptosomes (Syn), and PSDs were probed by Western blot with Mpdz4 and PSD-95 antibodies. The amount of MUPP1 in PSDs increased in parallel with the PSD protein marker PSD-95. (B) MUPP1 colocalized with PSD-95 in synapses of rat hippocampal neurons (18 d.i.v.). Neurons were labeled with Mpdz4 (red) and PSD-95 (green). (C) Both MUPP1 and NR1 were predominantly in the pellet (P) of synaptosomal membranes extracted with Triton X-100 and almost completely solubilized (S) with alkaline sodium deoxycholate (DOC). (D) Two different MUPP1 antibodies coimmunoprecipitated the NMDAR subunit, NR1, and PSD-95 from solubilized synaptosomes. After probing with NR1 antibody, the blot was stripped and reprobed with PSD-95 antibody.". Experimental description: Experimental Procedures Section: "Cell Cultures and Transfections" -Literal: "Neurons from18-day-old rat embryos were dissociated in trypsin and plated on coverslips coated with poly-L-lysine in minimal essential medium (MEM) ...." Experimental Procedures Section: "Antibody, Immunoprecipitation, and Pull-Down Assays" -Literal: "Six- to eight-week-old rat brain P2 microsomes, synaptosomes, and PSD were isolated according to published procedures (Carlin et al., 1980) and solubilized in alkaline 1% sodium desoxycholate followed by dilution in 1% Triton X-100 as described (Luo et al., 1997). Solubilized protein (80ug ) was immunoprecipitated and probed on Western blot with the indicated antibodies."

Annotated activities:
1. activity of Mpdz [cell fractionation, cell-based assay, confocal microscopy, direct assay, immunodetection assay, qualitative western immunoblotting: PMID 15312654]
   occurs in: postsynaptic density (part of glutamatergic synapse (part of hippocampal formation)) [PMID 15312654]

Gene products: Mpdz